MNXR170236: reaction in the MetaNetX namespace

Reaction: 2-(5Z,8Z,11Z,14Z)-eicosatetraenoyl-sn-glycero-3-phosphocholine + 2 O2 = 2-(prostaglandin G2)-sn-glycero-3-phosphocholine
Mass and charge balanced.
Compounds:
- 2-(5Z,8Z,11Z,14Z)-eicosatetraenoyl-sn-glycero-3-phosphocholine (MNXM1369680; chebi:76079), C28H50NO7P, charge 0, SMILES CCCCC/C=C\C/C=C\C/C=C\C/C=C\CCCC(=O)O[C@H](CO)COP(=O)([O-])OCC[N+](C)(C)C
- O2 (MNXM735438; chebi:15379), O2, charge 0, SMILES O=O
- 2-(prostaglandin G2)-sn-glycero-3-phosphocholine (MNXM745413; chebi:138100), C28H50NO11P, charge 0, SMILES CCCCC[C@@H](/C=C/[C@@H]1[C@@H](C/C=C\CCCC(=O)O[C@H](CO)COP(=O)([O-])OCC[N+](C)(C)C)[C@@H]2C[C@H]1OO2)OO

The same reaction in each source database:
- Rhea 54212: 2-(5Z,8Z,11Z,14Z)-eicosatetraenoyl-sn-glycero-3-phosphocholine + 2 O2 = 2-(prostaglandin G2)-sn-glycero-3-phosphocholine
